MNXR179055: TRANS-RXNAVI-27988.ce.brachyexp.TDP_TDP

Reaction: PMF [side 1] + dTDP [side 1] = PMF [side 2] + dTDP [side 2]
Mass and charge balanced. Transport between compartments.
Compounds:
- PMF (MNXM01; mnx:PMF), H, charge 1, SMILES [H+]
- dTDP (MNXM152; chebi:58369), C10H13N2O11P2, charge -3, SMILES CC1=CN([C@H]2C[C@H](O)[C@@H](COP(=O)([O-])OP(=O)([O-])[O-])O2)C(=O)NC1=O

The same reaction in each source database:
- ModelSEED rxn29870 (TRANS-RXNAVI-27988.ce.brachyexp.TDP_TDP): H+ [outside] + dTDP [outside] = H+ [inside] + dTDP [inside]
